Pathway figure: Many host factors are involved at each step of the HCV life cycle, which starts with virus binding to its specific receptors (CD81, CLDN1, OCLN, and SR-BI)
Paper: Treating Hepatitis C Infection by Targeting the Host. Shadi Salloum, et al. Transl Res. ;159(6):421-429. PMC3361678, F1
Candidate Homo sapiens genes, from OCR of the figure and alias matching: CD81, EGFR, EPHA2, DGAT1, OSBP, APOE, PI4KA, GBF1, VAPA, VAPB

Caption: Many host factors are involved at each step of the HCV life cycle, which starts with virus binding to its specific receptors (CD81, CLDN1, OCLN, and SR-BI). The receptor tyrosine kinases EGF-R and EphA2 also appear to participate in viral entry at a post-binding step. After viral uncoating, the positive-sense HCV RNA is translated and also serves as a template for RNA replication and polyprotein translation. Viral RNA replication occurs on an altered host membrane compartment known as the membranous web; a short list of host factors believed to support web formation and/or RNA replication is shown here. Viral assembly and secretion occur through the secretory pathway with the help of other host factors such as DGAT1, apoB, and/or apoE.
